MIR29A (microRNA 29a)
Signalling relations curated in SPIKE. Organism: Homo sapiens.

- Member of: miR-29 (family)
- Upstream: NFkB inhibits (-) MIR29A by transcription regulation [Mott 2010, PMID 20564213]
- Downstream: MIR29A inhibits (-) TET1. quantitative RT-PCR [Garzon 2009, PMID 19850741]
- Downstream: MIR29A inhibits (-) CD276. Luciferase activity assay [Xu 2009, PMID 19584290]
- Downstream: MIR29A inhibits (-) BACE1 [Hebert 2008, PMID 18434550]
- Downstream: MIR29A inhibits (-) DNMT3A. quantitative RT-PCR [Fabbri 2007, PMID 17890317]
- Downstream: MIR29A inhibits (-) DNMT3B. quantitative RT-PCR [Fabbri 2007, PMID 17890317]
- Downstream: MIR29A inhibits (-) COL3A1. Luciferase activity assay [Maurer 2010, PMID 20201077]
- Downstream: MIR29A inhibits (-) PIK3R1. Luciferase activity assay [Park 2009, PMID 19079265]
- Downstream: MIR29A inhibits (-) CDC42. Luciferase activity assay [Park 2009, PMID 19079265]
- Downstream: MIR29A inhibits (-) CDK6 by mrna stability [Garzon 2009, PMID 19850741] [Zhao 2010, PMID 20086245]
- Downstream: MIR29A inhibits (-) COL4A1 by mrna stability [Du 2010, PMID 20067797]
- Downstream: MIR29A inhibits (-) COL4A2 by mrna stability [Du 2010, PMID 20067797]
- Downstream: MIR29A inhibits (-) SPARC. activity assay [Sengupta 2008, PMID 18390668]
- Downstream: MIR29A inhibits (-) MCL1 by mrna stability [Mraz 2009, PMID 19347736] [Garzon 2009, PMID 19850741]
- Downstream: MIR29A inhibits (-) TCL1A by mrna stability [Mraz 2009, PMID 19347736]